Curated chemical-gene interactions, Comparative Toxicogenomics Database
Organism: Danio rerio

Effects on cell and tissue processes:
- [Cadmium affects metabolic process] which results in decreased abundance of the compound, in Intestines (PMID 39288879)
- [[Cadmium co-treated with [Polypropylenes results in increased abundance of Microplastics]] affects metabolic process] which results in decreased abundance of the compound, in Intestines (PMID 39288879)
- [[Cadmium co-treated with [Polyvinyl Chloride results in increased abundance of Microplastics]] affects metabolic process] which results in decreased abundance of the compound, in Intestines (PMID 39288879)
- [[Polypropylenes results in increased abundance of Microplastics] which affects metabolic process] which results in decreased abundance of the compound, in Intestines (PMID 39288879)
- [[Polyvinyl Chloride results in increased abundance of Microplastics] which affects metabolic process] which results in decreased abundance of the compound, in Intestines (PMID 39288879)

Compound: N-lactoyl-phenylalanine (MeSH C000723769)
